MNXR107614: 5alpha-cholestan-3-one:NADP+ delta4-oxidoreductase

Reaction: H(+) (MNXM1) + NADPH (MNXM738702) + cholest-4-en-3-one (MNXM973) = 5alpha-cholestan-3-one (MNXM4404) + NADP(+) (MNXM5)
Mass and charge balanced.
Compounds:
- H(+) (MNXM1; mnx:PROTON), H, charge 1, SMILES [H+]
- NADPH (MNXM738702; chebi:57783), C21H26N7O17P3, charge -4, SMILES NC(=O)C1=CN([C@@H]2O[C@H](COP(=O)([O-])OP(=O)([O-])OC[C@H]3O[C@@H](N4C=NC5=C4N=CN=C5N)[C@H](OP(=O)([O-])[O-])[C@@H]3O)[C@@H](O)[C@H]2O)C=CC1
- cholest-4-en-3-one (MNXM973; chebi:16175), C27H44O, charge 0, SMILES CC(C)CCC[C@@H](C)[C@H]1CC[C@H]2[C@@H]3CCC4=CC(=O)CC[C@]4(C)[C@H]3CC[C@]12C
- 5alpha-cholestan-3-one (MNXM4404; chebi:17762), C27H46O, charge 0, SMILES CC(C)CCC[C@@H](C)[C@H]1CC[C@H]2[C@@H]3CC[C@H]4CC(=O)CC[C@]4(C)[C@H]3CC[C@]12C
- NADP(+) (MNXM5; chebi:58349), C21H25N7O17P3, charge -3, SMILES NC(=O)C1=CC=C[N+]([C@@H]2O[C@H](COP(=O)([O-])OP(=O)([O-])OC[C@H]3O[C@@H](N4C=NC5=C4N=CN=C5N)[C@H](OP(=O)([O-])[O-])[C@@H]3O)[C@@H](O)[C@H]2O)=C1
EC numbers: 1.3.1.22 (3-oxo-5alpha-steroid 4-dehydrogenase (NADP(+)))

The same reaction in each source database:
- KEGG R02610 (5alpha-cholestan-3-one:NADP+ delta4-oxidoreductase): 5alpha-Cholestan-3-one + NADP+ <=> Cholest-4-en-3-one + NADPH + H+
- MetaCyc CHOLESTENONE-5-ALPHA-REDUCTASE-RXN (3-oxo-5alpha-steroid:NADP+ Delta4-oxidoreductase; 3-oxosteroid Delta4-dehydrogenase; Delta4-3-ketosteroid 5alpha-oxidoreductase): coprostanone + NADP+ <= cholest-4-en-3-one + NADPH + H+
- Rhea 24552: 5alpha-cholestan-3-one + NADP(+) = cholest-4-en-3-one + NADPH + H(+)
- ModelSEED rxn01901 (5alpha-cholestan-3-one:NADP+ delta4-oxidoreductase; 3-oxo-5alpha-steroid:NADP+ delta4-oxidoreductase; 3-oxosteroid 5alpha-reductase; 3-oxosteroid delta4-dehydrogenase; 4-ene-3-oxosteroid 5alpha-reductase; 4-ene-5alpha-reductase; 5alpha-cholestan-3-one:NADP+ delta7-oxidoreductase; 5alpha-reductase; R02610; cholest-4-en-3-one 5alpha-reductase; cholestenone 5alpha-reductase; delta4-3-ketosteroid 5alpha-oxidoreductase; reduced nicotinamide adenine dinucleotide phosphate:delta4-3-ketosteroid 5alpha-oxidoreductase; steroid 5alpha-hydrogenase; steroid 5alpha-reductase; testosterone 5alpha-reductase; testosterone delta4-5alpha-reductase; testosterone delta4-hydrogenase): NADP + 5alpha-Cholestan-3-one = NADPH + H+ + Cholestenone
